Pathway figure: Maintenance of cancer stemness by miR-196b-5p contributes to chemoresistance of colorectal cancer cells via activating STAT3 signaling pathway
Paper: Maintenance of cancer stemness by miR-196b-5p contributes to chemoresistance of colorectal cancer cells via activating STAT3 signaling pathway. Dong Ren, et al. Oncotarget. 2017 Jul 25;8(30):49807-49823. PMC5564809, Figure 7
Candidate Homo sapiens genes, from OCR of the figure and alias matching: IL6, JAK1, JAK3, GAST, JAK2, SOCS1, SOCS3, TYK2

Caption: (A) Analysis of miR-196b-5p expression with protein expression of SOCS1, SOCS3 and nuclear pSTAT3 in 8 CRC tissues. U6 was used as the control for RNA loading. miR-196b-5p expression levels were normalized to that miR-196b-5p expression of sample one. Loading controls were α-tubulin and p84 for the cytoplasmic and nuclear fractions. Each bar represents the mean ± SD of three independent experiments. *P < 0.05. (B) Hypothetical model illustrating that constitutive activation of the STAT3 signaling pathway by miR-196b-5p epigenetic disruption of multiple negative feedback loops contributes to the maintenance of stemness and chemoresistance in CRC cells.
